A human gene variant entry

## Variations
- mutations; OmimVar: 608707

## Networks
- HH signaling (nt06501)

## Diseases
- Holoprosencephaly (H00267)

Name of this variant: CDON mutation
KEGG variant 50937v1, Homo sapiens
Type: Loss of function
Gene: CDON  cell adhesion associated, oncogene regulated

## References
- Sasai N et al. Hedgehog Signal and Genetic Disorders. Front Genet 10:1103 (2019) PMID:31781166
